Enzyme: PTPRE
Organism: Homo sapiens
Modification: phosphorylation
Protein name: Receptor-type tyrosine-protein phosphatase epsilon

Substrates and sites (the sources may list a subunit or partner of the modifying enzyme):
- INSR: Tyr999 [SIGNOR; PMID 15738637]; Tyr1185 [SIGNOR; PMID 15738637]; Tyr1189 [SIGNOR; PMID 15738637]; Tyr1190 [SIGNOR; PMID 15738637]
- KCNB1: Tyr128 [SIGNOR; PMID 10921884]
- MAPK1: Thr185 [SIGNOR; PMID 12754301]; Tyr187 [SIGNOR; PMID 12754301]
- SRC: Tyr530 [SIGNOR; PMID 15522235]